safranal
Drosophila melanogaster, Comparative Toxicogenomics Database, MeSH C087963

Effects on cell and tissue processes:
- safranal inhibits the reaction [Dextran Sulfate results in increased apoptotic process], in Intestines, Epithelial Cells (PMID 35217026)
- safranal inhibits the reaction [Dextran Sulfate results in increased cell population proliferation], in Intestines, Stem Cells (PMID 35217026)
- [safranal inhibits the reaction [Dextran Sulfate results in increased cell population proliferation]] which results in decreased phosphorylation of MAPK1 protein, in Intestines, Stem Cells (PMID 35217026)
- [safranal inhibits the reaction [Dextran Sulfate results in increased cell population proliferation]] which results in decreased phosphorylation of MAPK3 protein, in Intestines, Stem Cells (PMID 35217026)
- [safranal inhibits the reaction [Dextran Sulfate results in increased cell population proliferation]] which results in decreased phosphorylation of MAPK8 protein, in Intestines, Stem Cells (PMID 35217026)
- safranal inhibits the reaction [EGFR protein results in increased cell population proliferation], in Intestines, Stem Cells (PMID 35217026)
- safranal inhibits the reaction [HEP protein results in increased cell population proliferation], in Intestines, Stem Cells (PMID 35217026)
- safranal inhibits the reaction [[ND-75 protein affects reactive oxygen species metabolic process] which results in increased abundance of Reactive Oxygen Species], in Intestines (PMID 35217026)
- safranal inhibits the reaction [Dextran Sulfate results in increased stem cell differentiation], in Intestines, Stem Cells (PMID 35217026)
